A KEGG ortholog group

Reactions catalysed:
Protein N(pi)-phospho-L-histidine + Maltose <=> Protein histidine + Maltose 6'-phosphate (R04111)

Pathways:
Starch and sucrose metabolism (map00500)
Phosphotransferase system (PTS) (map02060)

Functional classification:
KEGG Orthology (KO) > Brite Hierarchies > Protein families: signaling and cellular processes > Transporters
Enzymes > 2. Transferases > 2.7  Transferring phosphorus-containing groups > 2.7.1  Phosphotransferases with an alcohol group as acceptor > 2.7.1.208  protein-Npi-phosphohistidine---maltose phosphotransferase
Transporters > Phosphotransferase system (PTS) > Enzyme II > Maltose-specific II component

Name of this ortholog: maltose PTS system EIICB or EIICBA component
KEGG ortholog K20108
Symbol: malT
EC: 2.7.1.208

Cross-references:
COG: COG1263 COG1264 COG2190
GO: 0008982
TC: 4.A.1.1.11 4.A.1.1.12

References:
Webb AJ et al. A phosphoenolpyruvate-dependent phosphotransferase system is the principal maltose transporter in Streptococcus mutans. J Bacteriol 189:3322-7 (2007) doi:10.1128/JB.01633-06
